Relations of Homo sapiens MPPED1 in Comparative Toxicogenomics Database, through Pathway Commons
Pathway Commons computed the links between genes from records about chemicals. Many just mean that two genes share a chemical or a treatment in the cited papers.

MPPED1 has its expression controlled by PPARA [PMID 19710929].
MPPED1 is affected by 3,3',5,5'-tetrabromobisphenol A [PMID 31326446]; Aflatoxin B2 alpha [PMID 30157460]; S-(1,2-dichlorovinyl)-L-cysteine [PMID 35811015]; Tetrachlorobisphenol A [PMID 31326446]; benzo[a]pyrene [PMID 27901495, 30157460]; benzo[e]pyrene [PMID 30157460]; cyclosporin A [PMID 25562108]; decabromodiphenyl ether [PMID 31326446]; lipopolysaccharide [PMID 35811015]; methapyrilene [PMID 30157460]; pirinixic acid [PMID 19710929]; sodium arsenite [PMID 28589171, 34032870].